Hyperglycemia
Organism: Homo sapiens
Source: DisGeNet, disease

Members (20):
- AGER, COL3A1, FBN1, GCG, GCK, GPX1, HMGA1, HSD11B1, INS, INSR, IRS2, LEPR, NFE2L2, NOS3, NQO1, PRDX4, PRKCB, PTGS2, SIM1, SP1